Type: synthetic organic

Targets:
- δ receptor [OPRD1] (agonist, full agonist; pKi 9.0; human; PMID 9686407)
- κ receptor [Oprk1] (agonist, full agonist; pIC50 9.5; mouse; PMID 8393575)
- κ receptor [OPRK1] (agonist, partial agonist; pKi 10.5; human; PMID 9686407)
- μ receptor [OPRM1] (antagonist; pKi 9.7; human; PMID 9686407)

Ligand: (-)-bremazocine